A biochemical reaction

## Equation
Naringin + H2O <=> Naringenin 7-O-beta-D-glucoside + beta-L-Rhamnose

## Compounds
H2O (C00001, H2O)
beta-L-Rhamnose (C02338, C6H12O5)
Naringenin 7-O-beta-D-glucoside (C09099, C21H22O10)
Naringin (C09789, C27H32O14)

## Substrate-product pairs
Naringenin 7-O-beta-D-glucoside / Naringin (RC00049)

## Pathways
Degradation of flavonoids (map00946)
Metabolic pathways (map01100)

This reaction is naringin rhamnohydrolase.
KEGG reaction R13064

## Enzymes
alpha-L-rhamnosidase (EC 3.2.1.40)

## Orthologs
alpha-L-rhamnosidase (ramA, K05989)

## References
Bang SH et al. Metabolism of rutin and poncirin by human intestinal microbiota and cloning of their metabolizing alpha-L-rhamnosidase from Bifidobacterium dentium. J Microbiol Biotechnol 25:18-25 (2015) PMID:25179902
